QRI7 (SGD:S000002262)
Organism: Saccharomyces cerevisiae S288C
Type: Gene Ontology causal activity model

Annotated activities:
- QRI7 acts in tRNA threonylcarbamoyladenosine modification [PMID 23620299]
- QRI7 acts in mitochondrial tRNA threonylcarbamoyladenosine modification [PMID 21183954]
- QRI7 has tRNA N(6)-L-threonylcarbamoyladenine synthase activity [PMID 23620299]
- QRI7 has zinc ion binding [PMID 30358795]
Other statements:
- QRI7 (located in mitochondrion) [PMID 14562095]